# Gavestinel (USAN/INN)
KEGG drug D04308

## Properties
* Formula: C18H12Cl2N2O3
* Exact mass: 374.0225
* Mol weight: 375.20

## Efficacy
* Stroke treatment, NMDA receptor antagonist

## Pathways of the targets
* Neuroactive ligand-receptor interaction (hsa04080)
* Glutamatergic synapse (hsa04724)
* Dopaminergic synapse (hsa04728)

## Interactions
* Drug interaction

## Class
* Neuropsychiatric agent
* DG01498  NMDA receptor antagonist

## Classification
* Drug groups > Neuropsychiatric agent > DG01498  NMDA receptor antagonist
* Target-based classification of drugs > Ion channels > Ligand-gated ion channels > Glutamate (ionotropic), NMDA > GRIN (NMDAR)

## Comment
* Treatment of stroke

## Cross-references
* CAS: 153436-22-7
* PubChem: 47206237
* LigandBox: D04308
